Pathway figure: Angiotensin-associated immunoinflammatory pathways in lung tumor microenvironment
Paper: Renin-Angiotensin System in Lung Tumor and Microenvironment Interactions. Maria Joana Catarata, et al. Cancers (Basel). 2020 Jun;12(6):1457. PMC7352181, F4
Text mining of the figure suggests these Homo sapiens genes: ACE2, ACE, NOS3

Caption: Angiotensin-associated immunoinflammatory pathways in lung tumor microenvironment. Extracellular proteins of the RAS, ligands (Ang I, Ang II and Ang 1,7) and enzymes (ACE, ACE2 and neprilysin), are represented with distinct colors in the tumor microenvironment. The expression and cleavage of ACE and ACE2 are represented in tumor and endothelial cells, showing the AT1R signaling-associated activation of ADAM17 that cleaves the ectodomain of mACE and mACE2 shedding the enzymes into sACE and sACE2. The Ang II/AT1R-mediated direct intracellular signaling is represented with full black arrows as a first step after AT1R triggering in the cascade. The subsequent steps of signaling cascades are depicted, up to moving towards intranuclear space, using dashed black arrows. Intranuclear signaling from these pathways mainly results in transcriptional regulatory effects and is represented by full white arrows. The Ang II/AT2R and Ang (1,7)/MasR-mediated counter-regulatory mechanisms are depicted using black arrows and when adequate the suppressive step is represented by blunt-ended red arrows. In cancer cells, upon binding of Ang II to AT1R, a pleiotropic downstream signaling cascade is triggered, ultimately causing, either directly or indirectly inflammation immune cells recruitment. Activated AT1R triggers potent oxidant signaling through NADPH complex, which is involved in inflammation and angiogenesis. Other intracellular cascades mediated by Ang II/AT1R include the activation of PLA2/AA/COX-2/PGE2 signaling. The Ang (1,7)/MasR activation elicits downstream signaling through PI3K/Akt/NOS3 or NOS1 to produce NO that inhibits NFAT transcriptional regulation that reduces inflammation. Notably, this pathway blocks the NF-kB molecule formation thereby impacting inflammation. In addition, the inhibitory effect over COX-2 significantly impact inflammation. Macrophages, endothelial cells and fibroblasts are important components of the tumor microenvironment and capable of generating and expressing RAS components. These cells, beyond their functional ligands and receptors that are altered in tumor microenvironment, and reflect the crosstalk between all cell constituents, also use the RAS signaling pathway (mostly AT1, but also MasR in endothelial cells) to yield functional characteristics that ultimately may favor the cell itself and enhance tumor growth and aggressiveness. PLA2, phospholipase A2; PTP, protein tyrosine phosphatase; PP2A, Protein phosphatase 2; IKKB, Inhibitor of nuclear factor kappa-B kinase subunit beta; CARMA3, CARD recruited membrane associated protein 3; MALT1, Mucosa-associated lymphoid tissue lymphoma translocation protein 1; BCL-10, B-cell lymphoma/leukemia 10; c-SRC, cellular Proto-oncogene tyrosine-protein kinase; SHP2, Src homology region 2 domain-containing phosphatase-2; AA, arachidonic acid; COX-2, cyclooxygenase 2; PGE2, prostaglandin E2; IL1, interleukin 1; TNFA, tumor necrosis factor; Ang I, angiotensin I; Ang II, angiotensin II; GTP, guanosine triphosphate; EGF, epidermal growth factor; EGFR, epidermal growth factor receptor; ANGPT2, angiopoietin 2; ICAM1, Intercellular Adhesion Molecule 1; VCAM1, vascular cell adhesion molecule 1; CXCL1, The chemokine (C-X-C motif) ligand 1; IL8, interleukin 8; NF-kB, Nuclear Factor-kappa B; NFKB1, Nuclear Factor-kappa B Subunit 1; IL6, interleukin 6; NFE2L2, Nuclear Factor, Erythroid 2 Like 2; HGF, hepatocyte growth factor; RAS, oncogene protein p21; ROS, reactive oxygen species; NOS3, nitric oxide synthase 3 endothelial; NOS1, nitric oxide synthase 1 neuronal; Cas9, caspase 9; Cas3, caspase 3; ERK1/2, extracellular signal-regulated kinase; PLCγ/PKC, phospholipase C gamma/protein kinase C; PI3K/Akt, phosphoinositide 3-kinase/protein kinase B; TNFR1, tumor necrosis factor receptor 1; c-Raf, kinase Raf-1; MEK1/2, mitogen activated protein kinase kinase; HIF1α, hypoxia inducible factor 1 alpha; NO, nitric oxide; RhoA, Ras homolog family member A; IP3, inositol trisphosphate; DAG, diacylglycerol; M2, macrophage polarized towards M2; ADAM17, Disintegrin and metalloproteinase domain-containing protein 17; p38/MAPK, protein 38/mitogen activated protein kinase; AT1R, angiotensin receptor 1; AT2R, angiotensin receptor 2; MASR, G-protein coupled Mas receptor; VEGFA, vascular endothelial growth factor A; NADPH, reduced form of nicotinamide adenine dinucleotide phosphate; mACE, membrane angiotensin converting enzyme; sACE, soluble angiotensin converting enzyme; mACE2, membrane angiotensin converting enzyme 2; sACE2, soluble angiotensin converting enzyme 2; PDGFRβ, platelet derived growth factor receptor beta; VEGFR1, vascular endothelial growth factor receptor 1; VEGFR2, vascular endothelial growth factor receptor 2; TGFα, transforming growth factor alpha; Ang (1,7), angiotensin 1,7; PLCβ, phospholipase C beta; FAK, Focal adhesion kinase; NFAT, nuclear factor of activated T cells; PDGF, platelet derived growth factor.
